Relations of Homo sapiens FOXA2 in PhosphoSitePlus, through Pathway Commons

FOXA2 has its phosphorylation controlled by AKT1 [PMID 14500912, 23416070]; CHUK [PMID 22196886].